beta-glucan degradation locus of Streptomyces reticuli (PUL0475)

Experimentally studied polysaccharide utilization locus (dbCAN-PUL).
Substrate: beta-glucan
Direction: degradation
Organism: Streptomyces reticuli
Genome: LN997842.1, 3957983-3965681
Loci: cebREFG-bglC
Evidence: clone and expression, gene deletion mutant and growth assay
PMID: 10347054
CAZyme families: CBM2|GH18,GH1
Paper: Characterization of the binding protein-dependent cellobiose and cellotriose transport system of the cellulose degrader Streptomyces reticuli. 10347054, Appl Environ Microbiol. 1999 Jun;65(6):2636-43. doi: 10.1128/AEM.65.6.2636-2643.1999.

Streptomyces reticuli has an inducible ATP-dependent uptake system specific for cellobiose and cellotriose. By reversed genetics a gene cluster encoding components of a binding protein-dependent cellobiose and cellotriose ABC transporter was cloned and sequenced. The deduced gene products comprise a regulatory protein (CebR), a cellobiose binding lipoprotein (CebE), two integral membrane proteins (CebF and CebG), and the NH2-terminal part of an intracellular beta-glucosidase (BglC). The gene for the ATP binding protein MsiK is not linked to the ceb operon. We have shown earlier that MsiK is part of two different ABC transport systems, one for maltose and one for cellobiose and cellotriose, in S. reticuli and Streptomyces lividans. Transcription of polycistronic cebEFG and bglC mRNAs is induced by cellobiose, whereas the cebR gene is transcribed independently. Immunological experiments showed that CebE is synthesized during growth with cellobiose and that MsiK is produced in the presence of several sugars at high or moderate levels. The described ABC transporter is the first one of its kind and is the only specific cellobiose/cellotriose uptake system of S. reticuli, since insertional inactivation of the cebE gene prevents high-affinity uptake of cellobiose.

Genes in order:

TUE45_03411 (degA_2), 1-4 (-): hypothetical protein
TUE45_03412 (degA_2), 1-1056 (-): transcription factor, LacI,DBD-SUPERFAMILY + 0036955
TUE45_03413 (lacE_1), 1367-2698 (+): transporter, TC 3.A.1.1.23
TUE45_03414 (lacF_8), 2842-3720 (+): transporter, TC 3.A.1.1.23
TUE45_03415 (lacG), 3717-4601 (+): transporter, TC 3.A.1.1.23
TUE45_03416, 4722-6152 (+): CAZyme, GH1
TUE45_03417 (chiA), 6224-7699 (-): CAZyme, CBM2 + GH18